MNXR158870: Alpha-Amylase

Reaction: alpha-maltotriose + H2O = D-maltose + beta-D-fructose
Mass and charge balanced.
Compounds:
- alpha-maltotriose (MNXM1104527; chebi:27931), C18H32O16, charge 0, SMILES OC[C@H]1O[C@H](O[C@H]2[C@H](O)[C@@H](O)[C@@H](O[C@H]3[C@H](O)[C@@H](O)[C@@H](O)O[C@@H]3CO)O[C@@H]2CO)[C@H](O)[C@@H](O)[C@@H]1O
- H2O (WATER; mnx:WATER), H2O, charge 0, SMILES [H]O[H]
- D-maltose (MNXM1106000; chebi:17306), C12H22O11, charge 0, SMILES OC[C@H]1O[C@H](O[C@H]2[C@H](O)[C@@H](O)C(O)O[C@@H]2CO)[C@H](O)[C@@H](O)[C@@H]1O
- beta-D-fructose (MNXM1364098; chebi:28645), C6H12O6, charge 0, SMILES OC[C@H]1O[C@](O)(CO)[C@@H](O)[C@@H]1O

The same reaction in each source database:
- BiGG HMR_8580 (Alpha-Amylase): D-Fructose + Maltose C12H22O11 = H2O H2O + Maltotriose C18H32O16
